1,2-Anthracenediol + Oxygen <=> 3-(2-Carboxyvinyl)naphthalene-2-carboxylic acid
KEGG reaction R07702

Equation
1,2-Anthracenediol + Oxygen <=> 3-(2-Carboxyvinyl)naphthalene-2-carboxylic acid

Compounds
* Oxygen (C00007, O2)
* 1,2-Anthracenediol (C16204, C14H10O2)
* 3-(2-Carboxyvinyl)naphthalene-2-carboxylic acid (C16209, C14H10O4)

Substrate-product pairs
* 1,2-Anthracenediol / 3-(2-Carboxyvinyl)naphthalene-2-carboxylic acid (RC02092)

Pathways
* Polycyclic aromatic hydrocarbon degradation (map00624)

Enzymes
* (EC 1.13.11.-)

Comment
* anthracene-1,2-diol 1,2-dioxygenase
